Reaction: UDPglucuronate + Eugenol <-> UDP + Eugenol beta-D-glucuronide (SABIO-RK)
MetaNetX Reaction: MNXR129912

Homo sapiens: glucuronosyltransferase (EC 2.4.1.17), UGT1A7 (Q9HAW7). Source: Differential and special properties of the major human UGT1-encoded gastrointestinal UDP-glucuronosyltransferases enhance potential to control chemical uptake (PMID 14557274).
  - Eugenol + UDPglucuronate => Eugenol beta-D-glucuronide + UDP; tissue intestinal mucosa; rate law Michaelis-Menten; recombinant; pH 6.4, 37 °C; concentration(UDPglucuronate) 0.00141 M, Vmax 2.306e-09 mol s^-1 g^-1, Km(Eugenol) 1.59e-05 M, concentration(Eugenol) 0 to 0.0002 M
  - UDPglucuronate + Eugenol => UDP + Eugenol beta-D-glucuronide; tissue intestinal mucosa; rate law Michaelis-Menten; recombinant; pH 8.5, 37 °C; Km(Eugenol) 2.57e-05 M, concentration(UDPglucuronate) 0.00141 M, concentration(Eugenol) 0 to 0.0002 M, Vmax 5.083e-09 mol s^-1 g^-1
Homo sapiens: glucuronosyltransferase (EC 2.4.1.17), UGT1A10 (Q9HAW8). Source: Differential and special properties of the major human UGT1-encoded gastrointestinal UDP-glucuronosyltransferases enhance potential to control chemical uptake (PMID 14557274).
  - UDPglucuronate + Eugenol => Eugenol beta-D-glucuronide + UDP; tissue intestinal mucosa; rate law Michaelis-Menten; recombinant; pH 6.4, 37 °C; Km(Eugenol) 2.45e-05 M, concentration(Eugenol) 0 to 0.0002 M, concentration(UDPglucuronate) 0.00141 M, Vmax 1.694e-09 mol s^-1 g^-1
  - UDPglucuronate + Eugenol => UDP + Eugenol beta-D-glucuronide; tissue intestinal mucosa; rate law Michaelis-Menten; recombinant; pH 7.6, 37 °C; Km(Eugenol) 8.4e-06 M, concentration(Eugenol) 0 to 0.0002 M, concentration(UDPglucuronate) 0.00141 M, Vmax 1.194e-09 mol s^-1 g^-1